EC 1.14.21.1: (S)-stylopine synthase (BRENDA)
Synonyms: (S)-cheilanthifoline oxidase (methylenedioxy-bridge-forming), CYP719A13, CYP719A2, CYP719A2/A3, CYP719A3, EC 1.1.3.32, methylenedioxy bridge-forming enzyme, stylopine synthase, synthase, (S)-stylopine